The molecular events leading to the production of IL-10 in macrophages exposed to S
IL-10 Production in Macrophages Is Regulated by a TLR-Driven CREB-Mediated Mechanism That Is Linked to Genes Involved in Cell Metabolism. David E. Sanin, et al. J Immunol. 2015 Aug 1;195(3):1218-1232. PMC4505959, FIGURE 10

Hypothetical model of the molecular events leading to the production of IL-10 in macrophages exposed to S. mansoni cercarial E/S products. S. mansoni cercarial E/S products are likely to engage TLR2 and TLR4 in macrophages, after which TIRAP, and consequently MyD88, would be recruited to the activated receptors in a PI3K-dependent manner. These events trigger the phosphorylation (+Ph) of p38 and NF-κB proteins p65 and p105. The latter releases TPL2, thus activating the MEK/ERK/RSK cascade. The two axes of this signaling pathway (enclosed in a dotted line) converge on the phosphorylation of CREB, which is recruited to the Il10 promoter, leading to the production of IL-10, and also modulates the expression of genes associated with metabolism and several transcription factors. Phosphorylated p65 and p50, the degradation product of p105, can form a heterodimer, which modulates the transcription of IL-12, a process negatively impacted by the mechanism that leads to IL-10 production (enclosed in dotted lines). Peak phosphorylation times in minutes are given for several kinases, as well as the initial detection times for the mRNA and protein of cytokines.

Possible Homo sapiens genes, matched automatically to the figure's text: TLR2, TLR4, TIRAP, MYD88, NFKB2, EGR1, FOS, ACO2, ADPGK, NDUFA10
